ADH4 (SGD:S000003225)
GO-CAM causal activity model. Organism: Saccharomyces cerevisiae S288C.

Annotated activities:
- ADH4 has alcohol dehydrogenase (NAD+) activity [direct assay, mutant phenotype: PMID 3023838, PMID 3282541]
- ADH4 acts in L-leucine catabolic process [genetic interaction: PMID 12499363]
- ADH4 acts in fermentation [mutant phenotype: PMID 3023838]
- ADH4 acts in alcohol metabolic process [direct assay: PMID 38803372]
- SER33 acts in alcohol metabolic process [direct assay: PMID 38803372]
- GDH2 acts in alcohol metabolic process [direct assay: PMID 38803372]
- ADH4 has zinc ion binding [automatically integrated combinatorial: PMID 30358795]
Other statements:
- ADH4 (located in mitochondrion) [direct assay: PMID 17054397]
- ADH4 (located in mitochondrion) [high throughput direct assay: PMID 14562095]
- ADH4 (located in mitochondrion) [high throughput direct assay: PMID 24769239]